TRNA-queuosine biosynthesis in Streptococcus pneumoniae serotype 4 (strain ATCC BAA-334 / TIGR4)

Class: tRNA modification

Member: S-adenosylmethionine:tRNA ribosyltransferase-isomerase, gene queA (SP_1416), UniProt Q97Q15, EC 2.4.99.17
  7-aminomethyl-7-carbaguanosine(34) in tRNA + S-adenosyl-L-methionine = epoxyqueuosine(34) in tRNA + adenine + L-methionine + 2 H(+) [RHEA:32155]
  Location: Cytoplasm
  Evidence for the pathway: by sequence model
Member: Putative NADPH-dependent 7-cyano-7-deazaguanine reductase, gene queF (SP_1777), UniProt Q97P67, EC 1.7.1.13
  7-aminomethyl-7-carbaguanine + 2 NADP(+) = 7-cyano-7-carbaguanine + 2 NADPH + 3 H(+) [RHEA:13409]
  Location: Cytoplasm
  Function: Catalyzes the NADPH-dependent reduction of 7-cyano-7-deazaguanine (preQ0) to 7-aminomethyl-7-deazaguanine (preQ1).
  Evidence for the pathway: by sequence model
Member: Queuine tRNA-ribosyltransferase, gene tgt (SP_2058), UniProt P66907, EC 2.4.2.29
  7-aminomethyl-7-carbaguanine + guanosine(34) in tRNA = 7-aminomethyl-7-carbaguanosine(34) in tRNA + guanine [RHEA:24104]
  Cofactors: Zn(2+)
  Function: Catalyzes the base-exchange of a guanine (G) residue with the queuine precursor 7-aminomethyl-7-deazaguanine (PreQ1) at position 34 (anticodon wobble position) in tRNAs with GU(N) anticodons (tRNA-Asp, -Asn, -His and -Tyr). Catalysis occurs through a double-displacement mechanism. The nucleophile active site attacks the C1' of nucleotide 34 to detach the guanine base from the RNA, forming a covalent enzyme-RNA intermediate. The proton acceptor active site deprotonates the incoming PreQ1, allowing a nucleophilic attack on the C1' of the ribose to form the product. After dissociation, two additional enzymatic reactions on the tRNA convert PreQ1 to queuine (Q), resulting in the hypermodified nucleoside queuosine (7-(((4,5-cis-dihydroxy-2-cyclopenten-1-yl)amino)methyl)-7-deazaguanosine).
  Evidence for the pathway: by sequence model
